# KDM8-RCCD1 complex

Organism: Homo sapiens
Source: CORUM
Purification: affinity chromatography technology; coimmunoprecipitation
Reference: PMID 24981860

KDM8-RCCD1 complex has a role in chromosome stability and division fidelity (PMID:24981860).

Subunits (2):
- KDM8 (lysine demethylase 8 (putative)): Bifunctional peptidase and arginyl-hydroxylase JMJD5
- RCCD1 (RCC1 domain containing 1): RCC1 domain-containing protein 1
